# KCTD15
Organism: Homo sapiens
Identifier: Q96SI1
Protein name: BTB/POZ domain-containing protein KCTD15

Regulation collected from pathway and interaction resources:
hsa-miR-381 targets the mRNA of KCTD15 [miRTarBase; PMID 33137828]
Binding partners, no direction known: ENSA [HPRD, SPIKE; PMID 16169070]; REN [HPRD, SPIKE; PMID 16169070]; TRIM27 [HPRD, SPIKE; PMID 16169070, 16713569]; WIPI1 [HPRD, SPIKE; PMID 16169070]

Intercellular roles and location: intracellular